Pathway figure: Effect of changes in ECM‐mediated signalling pathways
Paper: The extracellular matrix as a key regulator of intracellular signalling networks. Jordan F Hastings, et al. Br J Pharmacol. 2019 Jan;176(1):82-92. PMC6284331, Figure 1
Possible Homo sapiens genes, matched automatically to the figure's text: SRC, DDR2, RHO, CD44, UNK

Caption: The effect of changes in ECM‐mediated signalling pathways. (A) Integrin activation by ECM components such as collagen, fibronectin, tenascin and laminin can phosphorylate the FAK/Src pathway and lead to downstream changes in cell adhesion and migration. Integrin‐mediated FAK/Src activation is also central to the activation of (B) MAPK signalling via ERK1/2 and JNK phosphorylation as well as (C) PI3K/Akt activation, leading to increased proliferation and cell survival through changes in transcriptional gene regulation. (D) FAK/Src activation can also mediate Rho/Rho‐associated kinase (ROCK) signalling, which affects cytoskeletal organization and cell motility in normal and diseased tissue states. (E) Fibrillar collagen in the ECM activates DDR2, which can mediate the MAPK and PI3K/Akt signalling pathways to influence gene expression and subsequently cellular behaviour. (F) Elastin binding to its receptor elastin binding protein receptor can influence PI3K/Akt signalling and MAPK signalling via ERK1/2. (G) Hyaluronan, another component of ECM remodelling, activates CD44 receptor, which can also affect Rho‐ROCK signalling.
